Organism: Aliivibrio fischeri (strain ATCC 700601 / ES114) (Vibrio fischeri)

Sub-pathway: ppGpp from GTP
Step 2 of 2: Guanosine-5'-triphosphate,3'-diphosphate pyrophosphatase, gene gppA (VF_0054), UniProt Q5E8U7, EC 3.6.1.40
  guanosine 3'-diphosphate 5'-triphosphate + H2O = guanosine 3',5'-bis(diphosphate) + phosphate + H(+) [RHEA:13073]
  Function: Catalyzes the conversion of pppGpp to ppGpp. Guanosine pentaphosphate (pppGpp) is a cytoplasmic signaling molecule which together with ppGpp controls the 'stringent response', an adaptive process that allows bacteria to respond to amino acid starvation, resulting in the coordinated regulation of numerous cellular activities.
  Evidence for the pathway: by sequence model

Pathway: ppGpp biosynthesis (purine metabolism) in Aliivibrio fischeri (strain ATCC 700601 / ES114) (Vibrio fischeri).
